Drug: Azapentacene
KEGG drug D07480
Also called: Quinax (TN)

Properties:
Formula: C18H12N4O6S2. 2Na
Exact mass: 489.9994
Mol weight: 490.42

Efficacy:
Anticataract

Cross-references:
CAS: 3863-80-7
PubChem: 51091805
LigandBox: D07480
NIKKAJI: J377.322A
